Automatic matches of the figure's words to Homo sapiens gene names (unchecked): JAK2, STAT3, MTOR, HEY2, SIRT1, MMP13

Caption: Adipocytokines mediate pancreatic cancer tumorigenesis by different signaling mechanisms. a. Adiponectin secreted from adipose tissue binds to its receptor (AdipoR) to activate AKT, MAPK and AMPK pathways, which block the apoptosis of pancreatic cancer cells. b. Similarly, leptin binding to its receptor (OBR) results in activation of the JAK2/STAT3 pathway, which leads to matrix metalloproteinase-13 activation and eventual pancreatic cancer metastasis. In addition, OBR also regulates its own expression through hypoxia inducible factor-1, resulting in cancer cell survival via an unknown mechanism. Moreover, leptin also triggers Notch receptor signaling, which results in activation of its downstream molecules (survivin and Hey2), thereby increasing cancer cell proliferation.
Paper: Pancreatic cancer associated with obesity and diabetes: an alternative approach for its targeting. Ramesh Pothuraju, et al. J Exp Clin Cancer Res. 2018;37:319. PMC6299603, F2
Pathway figure: Adipocytokines mediate pancreatic cancer tumorigenesis by different signaling mechanisms
